SIMC1 (chromosome 5 open reading frame 25)
Signalling relations curated in SPIKE. Organism: Homo sapiens.

Upstream: ATM regulates (effect not stated) SIMC1 by phosphorylation [Matsuoka 2007, PMID 17525332]
Interacts with: YWHAZ (Y2H) [PMID 20936779]; YWHAG (Y2H) [PMID 20936779]; TUBA4A (Y2H) [PMID 16169070]